Organism: Rattus norvegicus
Source: CORUM
Purification: anti bait coimmunoprecipitation
Reference: PMID 7798267

Subunits (2):
- Grb2 (growth factor receptor bound protein 2): Growth factor receptor-bound protein 2
- Egfr (epidermal growth factor receptor): Receptor protein-tyrosine kinase

Complex: Grb2-Egfr complex, EGF stimulated
Tyrosine-phosphorylated EGFRs were co-precipitated by the anti-Grb2 antibody, but the magnitude of EGFR-Grb2 complex formation was much less than for EGFR-Shc complexes.
Functions: G-protein coupled receptor signaling pathway; epidermal growth factor receptor signaling pathway
